Possible Homo sapiens genes, matched automatically to the figure's text: APC, LCK, RASGRP1, PTEN, MTOR, LAT
Possible Mus musculus genes, matched automatically to the figure's text: Apc, Lck, Rasgrp1, ras, Pten, Mtor, Lat

Caption: Effect of PD-1 on major signaling pathways and subsequent metabolic reprograming in T cells. When T cell encounters a foreign antigen presented by MHC on the surface of APC, TCR gets phosphorylated upon oligomerization of TCR/CD3 chains, followed by recruitment of activated Lck and Zap-70 to the phosphorylated ITAM (tyrosine motifs) of TCR tail, leading to initiation of downstream TCR-signaling cascade. During TCR cross-linking, when PD-1 interacts with its ligands, the two tyrosine residues on PD-1 cytoplasmic tail also become phosphorylated, and SHP-2 is recruited to ITSM (also possibly SHP-1). As a consequence, Lck and Zap-70 become dephosphorylated. PD-1 ligation also causes inhibition of PI3K/Akt/mTOR and Ras/MAPK/Erk pathways, leading to downregulation of glycolysis and amino acid metabolism and increase in fatty acid oxidation in T cells. This alteration in T cell metabolic reprograming may change the course of T cell differentiation, leading to impaired differentiation of effector and memory T cells, while enhancing the differentiation of T regulatory cells and exhausted T cells.
Paper: The PD1:PD-L1/2 Pathway from Discovery to Clinical Implementation. Kankana Bardhan, et al. Front Immunol. 2016;7:550. PMC5149523, F1
Pathway figure: Effect of PD-1 on major signaling pathways and subsequent metabolic reprograming in T cells
